Pathway figure: Wnt-dependent pathway responses
Paper: Drugging the Cancer Stem Cell Compartment: Lessons Learned from the Hedgehog and Wnt Signal Transduction Pathways. Michael E. Dodge, et al. Annu Rev Pharmacol Toxicol. ;51:10.1146/annurev-pharmtox-010510-100558. PMC3827118, Figure 1
Automatic matches of the figure's words to Homo sapiens gene names (unchecked): LRP5, LRP6, ROR2, APC, CTNNB1, PORCN

Caption: Wnt-dependent pathway responses. (a) Production of Wnt proteins. Production of active Wnt molecules is dependent on the extracellular acyltransferase Porcupine (Porcn) that adds a palmitoyl adduct to Wnts in the endoplasmic reticulum (ER). Acylated Wnt is then chaperoned by a seven-transmembrane protein—Evenness interrupted/Wntless (Evi/Wls)—to the extracellular milieu. (b) Activation of the Wnt/β-catenin pathway. A Wnt protein, Lrp5/6, and a Fzd receptor complex (right) recruit the APC/Axin complex, β-catenin, and a Disheveled (Dvl) scaffolding protein to the membrane, thus abrogating destruction of β-catenin (left). Accumulated β-catenin activates members of the TCF/LEF transcription factor family. (c) Examples of β-catenin-independent (noncanonical) Wnt pathway responses include the Wnt/JNK, Wnt/PKA, and Wnt/ROR2 pathways. Other pathway responses include Wnt-mediated control of cytoskeletal rearrangement. Like the Wnt/β-catenin pathway, many of these pathways utilize Dvl as an intracellular signaling molecule. Abbreviations: APC, adenomatous polyposis coli; JNK, c-Jun NH2-terminal kinase; LEF, lymphocyte enhancement factor; PI3K, phosphoinositide 3-kinase; PKA, protein kinase A; ROR2, receptor tyrosine kinase-like orphan receptor 2; TCF, T cell factor.
